Ppargc1a, peroxisome proliferator-activated receptor gamma, coactivator 1 alpha (Rattus norvegicus)

Lipid-related gene in the LIPID MAPS Proteome Database (LMP012782). Gene ID 83516. UniProt Q9QYK2.

Synonyms: Ppargc1;
Map Location: 14q11
Summary: nuclear receptor coactivator; may mediate glucose homeostasis, and lipid homeostasis [RGD, Feb 2006]
Function: Transcriptional coactivator for steroid receptors and nuclear receptors. Greatly increases the transcriptional activity of PPARG and thyroid hormone receptor on the uncoupling protein promoter. Can regulate key mitochondrial genes that contribute to the program of adaptive thermogenesis. Plays an essential role in metabolic reprogramming in response to dietary availability through coordination of the expression of a wide array of genes involved in glucose and fatty acid metabolism. Induces the expression of PERM1 in the skeletal muscle in an ESRRA-dependent manner. Also involved in the integration of the circadian rhythms and energy metabolism. Required for oscillatory expression of clock genes, such as ARNTL/BMAL1 and NR1D1, through the coactivation of RORA and RORC, and metabolic genes, such as PDK4 and PEPCK (By similarity)
Induction: Up-regulated in brown adipose tissue of diabetic fatty (fa/fa) rats. Exposure of fa/fa rats to cold resulted in a much smaller increase as compared to lean rats in which a 2.6 fold increase was seen. Leptin is required for normal basal and cold- stimulated expression in brown adipose tissue and hyperleptinemia rapidly up-regulates its expression. It is induced not only by cold exposure but also by prolonged low-intensity physical exercise in epitrochlearis muscle. {ECO:0000269 PubMed:10913342, ECO:0000269 PubMed:11108270}.
Ptm: Heavily acetylated by GCN5 and biologically inactive under conditions of high nutrients. Deacetylated by SIRT1 in low nutrients/high NAD conditions (By similarity)
Ptm: Phosphorylation by AMPK in skeletal muscle increases activation of its own promoter. Phosphorylated by CLK2
Ptm: Ubiquitinated. Ubiquitination by RNF34 induces proteasomal degradation
Similarity: Contains 1 RRM (RNA recognition motif) domain
Subcellular Location: Nucleus . Nucleus, PML body .
Subunit: Homooligomer. Interacts with MYBBP1A; inhibits MYBBP1A transcriptional activation. Interacts with PRDM16, LPIN1 and PML. Interacts (via LXXLL motif) with RORA and RORC (via AF-2 motif); activates RORA and RORC transcriptional activation. Interacts with LRPPRC. Interacts with RNF34 (via RING-type zinc finger)
KEGG pathways: AMPK signaling pathway; Adipocytokine signaling pathway; Huntington's disease; Insulin signaling pathway
Reactome pathways: Activation of PPARGC1A (PGC-1alpha) by phosphorylation; BMAL1:CLOCK,NPAS2 activates circadian gene expression; Circadian Clock; Developmental Biology; Fatty acid, triacylglycerol, and ketone body metabolism; Metabolism; Metabolism of lipids and lipoproteins; Mitochondrial biogenesis; Organelle biogenesis and maintenance; PPARA activates gene expression; REV-ERBA represses gene expression; RORA activates circadian gene expression; Regulation of lipid metabolism by Peroxisome proliferator-activated receptor alpha (PPARalpha); Transcriptional activation of mitochondrial biogenesis; Transcriptional regulation of white adipocyte differentiation
GO function: DNA binding (ISS); RNA binding (IEA); chromatin DNA binding (ISS); chromatin binding (IDA); ligand-dependent nuclear receptor transcription coactivator activity (IEA); nucleotide binding (IEA); sequence-specific DNA binding (ISS); transcription coactivator activity (IDA)
GO process: androgen metabolic process (IEP); cellular response to fatty acid (IEP); cellular response to hypoxia (IEP); cellular response to nitrite (IEP); cellular response to oxidative stress (ISS); cellular response to thyroid hormone stimulus (IEP); cellular response to tumor necrosis factor (IEP); circadian regulation of gene expression (ISS); flavone metabolic process (IEP); galactose metabolic process (IEP); mitochondrion organization (IMP); negative regulation of glycolytic process (IMP); negative regulation of neuron apoptotic process (ISS); negative regulation of neuron death (ISS); negative regulation of receptor activity (IMP); negative regulation of smooth muscle cell migration (IMP); neuron death (IEA); positive regulation of ATP biosynthetic process (ISS); positive regulation of cellular metabolic process (IMP); positive regulation of cellular respiration (IEA); positive regulation of energy homeostasis (ISS); positive regulation of fatty acid oxidation (IMP); positive regulation of mitochondrial DNA metabolic process (IEA); positive regulation of mitochondrion organization (ISS); positive regulation of muscle tissue development (IEA); positive regulation of sequence-specific DNA binding transcription factor activity (ISS); positive regulation of smooth muscle cell proliferation (IMP); positive regulation of transcription from RNA polymerase II promoter (ISS); positive regulation of transcription, DNA-templated (IMP); regulation of N-methyl-D-aspartate selective glutamate receptor activity (IMP); regulation of circadian rhythm (ISS); regulation of transcription, DNA-templated (ISS); respiratory electron transport chain (ISS); response to activity (IEP); response to cold (IEP); response to drug (IEP); response to epinephrine (IEP); response to hypoxia (IEP); response to leucine (IEP); response to muscle activity (ISS); response to norepinephrine (IEP); response to nutrient levels (IEP); response to organic cyclic compound (IEP); response to starvation (IEP); response to statin (IEP); transcription, DNA-templated (IEA)
GO component: cytosol (IDA); nucleus (IDA)
Domains: Nucleotide-binding alpha-beta plait domain; RNA recognition motif domain